Gucy2c (MGI:MGI:106903)
GO-CAM causal activity model. Organism: Mus musculus.

Annotated activities:
- Gucy2c has guanylate cyclase activity [PMID 9294128]
- Gucy2c acts causally upstream of or within response to toxic substance [PMID 9294128]
- Gucy2c acts causally upstream of or within regulation of cell population proliferation (occurs in intestine) [PMID 17681179]